Organism: Homo sapiens
Source: miRTarBase
Content: experimentally tested microRNA to target interactions; genes are those of the organism named

Weak evidence from HITS-CLIP, PMID 19536157 (5):
ABHD12, ARL6IP4, LINC02897, PXDC1, SLC4A2

Weak evidence from HITS-CLIP, PMID 22927820 (1):
- PKD1 (polycystin 1, transient receptor potential channel interacting)

Weak evidence from HITS-CLIP, PMID 23313552 (9):
- GDPD5 (glycerophosphodiester phosphodiesterase domain containing 5)
- KLHL15 (kelch like family member 15)
- LLGL1 (LLGL scribble cell polarity complex component 1)
- NIF3L1 (NGG1 interacting factor 3 like 1)
- NUP35 (nucleoporin 35)
- OTUD5 (OTU deubiquitinase 5)
- PHLDA2 (pleckstrin homology like domain family A member 2)
- PLA2G4A (phospholipase A2 group IVA)
- ZFP91 (ZFP91 zinc finger protein, atypical E3 ubiquitin ligase)

Weak evidence from HITS-CLIP, PMID 23824327 (2):
ERCC6L, SMOC2

Weak evidence from PAR-CLIP, PMID 20371350 (9):
ATOX1, CC2D1B, DLC1, FSCN1, HSPB6, LINC02907, POGK, RIMBP3C, TBC1D4

Weak evidence from PAR-CLIP, PMID 21572407 (4):
HEYL HOXA3 SENP5 WDR81

Weak evidence from PAR-CLIP, PMID 22012620 (2):
- MTRNR2L5 (MT-RNR2 like 5 (pseudogene))
- RAB15 (RAB15, member RAS oncogene family)

Weak evidence from PAR-CLIP, PMID 22100165 (2):
- CCND3 (cyclin D3)
- SEMA5A (semaphorin 5A)

Weak evidence from PAR-CLIP, PMID 22291592 (1):
TMEM151A

Weak evidence from PAR-CLIP, PMID 23446348 (3):
- IRAK4 (interleukin 1 receptor associated kinase 4)
- TMEM145 (transmembrane protein 145)
- TUBB4A (tubulin beta 4A class IVa)

Weak evidence from PAR-CLIP, PMID 23592263 (87):
- ABHD14B (abhydrolase domain containing 14B)
- ADCY9 (adenylate cyclase 9)
- ADO (2-aminoethanethiol dioxygenase)
- AKAP11 (A-kinase anchoring protein 11)
- AOPEP (aminopeptidase O (putative))
- ARID3A (AT-rich interaction domain 3A)
- ASXL3 (ASXL transcriptional regulator 3)
- ATXN7L3 (ataxin 7 like 3)
- B4GALT1 (beta-1,4-galactosyltransferase 1)
- BCAM (basal cell adhesion molecule (Lutheran blood group))
- BCAS4 (breast carcinoma amplified sequence 4)
- BCL7B (BAF chromatin remodeling complex subunit BCL7B)
- C5orf24 (chromosome 5 open reading frame 24)
- CALML3 (calmodulin like 3)
- CALR (calreticulin)
- CANX (calnexin)
- CARM1 (coactivator associated arginine methyltransferase 1)
- CLASP1 (cytoplasmic linker associated protein 1)
- CLCN5 (Cl-/H+ antiporter 5)
- CYP20A1 (cytochrome P450 family 20 subfamily A member 1)
- DNAJC8 (DnaJ heat shock protein family (Hsp40) member C8)
- DPH2 (diphthamide biosynthesis 2)
- DTX2 (deltex E3 ubiquitin ligase 2)
- ENG (endoglin)
- ENTHD1 (ENTH domain containing 1)
- FGFR4 (fibroblast growth factor receptor 4)
- FN3K (fructosamine 3 kinase)
- GFER (growth factor, augmenter of liver regeneration)
- GLG1 (golgi glycoprotein 1)
- HACD2 (3-hydroxyacyl-CoA dehydratase 2)
- HOXC4 (homeobox C4)
- IGFBP4 (insulin like growth factor binding protein 4)
- ITM2C (integral membrane protein 2C)
- KCNK3 (potassium two pore domain channel subfamily K member 3)
- KLF16 (KLF transcription factor 16)
- KLLN (killin, p53 regulated DNA replication inhibitor)
- LAMA5 (laminin subunit alpha 5)
- LDB1 (LIM domain binding 1)
- LNPK (lunapark, ER junction formation factor)
- LY6E (lymphocyte antigen 6 family member E)
- MAP2K7 (mitogen-activated protein kinase kinase 7)
- MARK2 (microtubule affinity regulating kinase 2)
- MBD4 (methyl-CpG binding domain 4, DNA glycosylase)
- MEX3A (mex-3 RNA binding family member A)
- MIB2 (MIB E3 ubiquitin protein ligase 2)
- MORN4 (MORN repeat containing 4)
- MSI1 (musashi RNA binding protein 1)
- NCR3LG1 (natural killer cell cytotoxicity receptor 3 ligand 1)
- NFASC (neurofascin)
- NUFIP2 (nuclear FMR1 interacting protein 2)
- OTUB1 (OTU deubiquitinase, ubiquitin aldehyde binding 1)
- PACSIN1 (protein kinase C and casein kinase substrate in neurons 1)
- PARS2 (prolyl-tRNA synthetase 2, mitochondrial)
- PDP2 (pyruvate dehydrogenase phosphatase catalytic subunit 2)
- PDPR (pyruvate dehydrogenase phosphatase regulatory subunit)
- PLXNA1 (plexin A1)
- POC1A (POC1 centriolar protein A)
- POU3F1 (POU class 3 homeobox 1)
- POU3F3 (POU class 3 homeobox 3)
- PSMD3 (proteasome 26S subunit, non-ATPase 3)
- QSOX2 (quiescin sulfhydryl oxidase 2)
- RAB5B (RAB5B, member RAS oncogene family)
- RESF1 (retroelement silencing factor 1)
- RNF157 (ring finger protein 157)
- RTL8C (retrotransposon Gag like 8C)
- SALL2 (spalt like transcription factor 2)
- SEMA7A (semaphorin 7A (JohnMiltonHagen blood group))
- SESN2 (sestrin 2)
- SFT2D2 (SFT2 domain containing 2)
- SIRPG (signal regulatory protein gamma)
- SKI (SKI proto-oncogene)
- SLC38A4 (solute carrier family 38 member 4)
- SP2 (Sp2 transcription factor)
- SPRED1 (sprouty related EVH1 domain containing 1)
- SRGAP1 (SLIT-ROBO Rho GTPase activating protein 1)
- TECPR2 (tectonin beta-propeller repeat containing 2)
- TFAP2B (transcription factor AP-2 beta)
- TMEM109 (transmembrane protein 109)
- TNPO2 (transportin 2)
- TOR2A (torsin family 2 member A)
- TP53 (tumor protein p53)
- U2AF2 (U2 small nuclear RNA auxiliary factor 2)
- UBALD1 (UBA like domain containing 1)
- VCL (vinculin)
- WAC (WW domain containing adaptor with coiled-coil)
- ZNF394 (zinc finger protein 394)
- ZNFX1 (zinc finger NFX1-type containing 1)

Weak evidence from PAR-CLIP, PMID 26701625 (44):
STK35, SLC25A22, CLUH, PLD3, POLR2F, RNF187, RPAP1, POLR2E, HIGD2A, CDKN1A, FBXL19, NGFR, MIDN, ZC3H7B, MAPKAPK2, PLEC, CELF1, MAFK, NFE2L1, SARS1, FZD7, FBXL18, BCL2L1, PPP2R5D, HSP90AB1,
PHF21A, CALM3, TRAF7, NFIC, STIP1, PDGFB, PDLIM5, HNRNPUL1, NDRG1, REXO1, SLC25A23, HCN2, SOCS7, LIMK1, ELFN2, SBNO1, MCL1, HSP90B1, PGAM5

Weak evidence from PAR-CLIP, PMID 27292025 (12):
CAPZA1 CORO7 GALNS HES6 HNRNPA3 IL31RA MIEF2 NDUFB11 PCBD1 RAD51 TRMT2B UBBP4

microRNA: hsa-miR-6722-3p
